MNXR150245: reaction in the MetaNetX namespace

Reaction: (2E)-geranyl diphosphate (MNXM100) = (2E)-geraniol (MNXM740315)
Not balanced or not checked.
Compounds:
- (2E)-geranyl diphosphate (MNXM100; chebi:58057), C10H17O7P2, charge -3, SMILES CC(C)=CCC/C(C)=C/COP(=O)([O-])OP(=O)([O-])[O-]
- (2E)-geraniol (MNXM740315; chebi:17447), C10H18O, charge 0, SMILES CC(C)=CCC/C(C)=C/CO

The same reaction in each source database:
- ModelSEED rxn11906: Geranyldiphosphate = Geraniol
